EC 1.1.1.B40: 11beta-hydroxysteroid dehydrogenase (NAD+) (BRENDA) (part 5 of 5)
Reaction: an 11beta-hydroxysteroid + NAD+ = an 11-oxosteroid + NADH + H+

Subunits:
- structure molecular modeling; Mus musculus, Rattus norvegicus, Canis lupus familiaris, Mesocricetus auratus, Homo sapiens, Cavia porcellus [Arampatzis 2005]
- x * 32000, recombinant isozyme 11beta-HSD1, SDS-PAGE; Cavia porcellus [Arampatzis 2005]
- x * 33000, recombinant isozyme 11beta-HSD1, SDS-PAGE; Mus musculus, Rattus norvegicus, Mesocricetus auratus [Arampatzis 2005]
- x * 35000, recombinant isozyme 11beta-HSD1, SDS-PAGE; Canis lupus familiaris, Homo sapiens [Arampatzis 2005]
- x * 36000, calculated; Gallus gallus [Klusonova 2008]
- x * 40000, immunoblot; Rattus norvegicus [Burton 2002]
- x * 44000, isoform 11betaHSD2, SDS-PAGE; Sus scrofa [Sharp 2007]
- x * 44140, calculation from cDNA sequence; Homo sapiens [Albiston 1994]
- dimer or trimer (x * 40000, isozyme HSD2, SDS-PAGE); Homo sapiens [Garbrecht 2006]

Molecular weight:
- 32000 Da (x * 32000, recombinant isozyme 11beta-HSD1, SDS-PAGE); Cavia porcellus [Arampatzis 2005]
- 33000 Da (x * 33000, recombinant isozyme 11beta-HSD1, SDS-PAGE); Mus musculus, Rattus norvegicus, Mesocricetus auratus [Arampatzis 2005]
- 35000 Da (x * 35000, recombinant isozyme 11beta-HSD1, SDS-PAGE); Canis lupus familiaris, Homo sapiens [Arampatzis 2005]
- 36000 Da (x * 36000, calculated); Gallus gallus [Klusonova 2008]
- 40000 Da (x * 40000, immunoblot); Rattus norvegicus [Burton 2002]
- 40000 Da (x * 40000, isozyme HSD2, SDS-PAGE); Homo sapiens [Garbrecht 2006]
- 42000 Da (11beta-HSD2, SDS-PAGE); Mus musculus [Hong 2009]
- 44000 Da (isoform 11beta-HSD1, SDS-PAGE); Bos taurus [Gong 2008b]
- 44000 Da (isoform 11beta-HSD2, SDS-PAGE); Homo sapiens, Rattus norvegicus [Gong 2008b]
- 44000 Da (x * 44000, isoform 11betaHSD2, SDS-PAGE); Sus scrofa [Sharp 2007]
- 44140 Da (x * 44140, calculation from cDNA sequence); Homo sapiens [Albiston 1994]

pH optimum:
- 5.5-6 (oxidase activity); Homo sapiens [Lakshim 1993]
- 6.5 (reductase activity); Rattus norvegicus [Hundertmark 1993]
- 6.5 (sterid reduction assay at); Homo sapiens [Heussner 2016]
- 6.5 (steroid reduction assay at); Rattus norvegicus [Heussner 2016]
- 7.4 (assay at); Felis catus, Homo sapiens, Anguilla japonica, Mus musculus, Rattus norvegicus, Canis lupus familiaris, Mesocricetus auratus, Cavia porcellus [Schipper 2004, Garbrecht 2006, Ozaki 2006, Arampatzis 2005, Temkin 2006]
- 7.6; Rattus norvegicus [Gomez-Sanchez 2003b]
- 8 (assay at); Rhinella arenarum [Denari 2005]
- 8 (steroid oxidation assay at); Rattus norvegicus, Homo sapiens [Heussner 2016]
- 8.4 (assay at); Ovis aries [Latif 2005]
- 9 (oxidase activity); Rattus norvegicus [Hundertmark 1993]

pH range:
- 5-10 (11-dehydrogenase activity, broad range of pH optimum); Homo sapiens [Lakshim 1993]

Temperature optimum:
- 22 °C (assay at room temperature); Rattus norvegicus [Groyer 2006]
- 25 °C (assay at); Anguilla japonica [Ozaki 2006]
- 26 °C (assay at); Homo sapiens [Ito-Kobayashi 2008]
- 28 °C (assay at); Rhinella arenarum [Denari 2005]
- 37 °C; Rattus norvegicus [Gomez-Sanchez 2003b]
- 37 °C (assay at); Felis catus, Homo sapiens, Mus musculus, Rattus norvegicus, Canis lupus familiaris, Mesocricetus auratus, Cavia porcellus, Ovis aries [Schipper 2004, Garbrecht 2006, Arampatzis 2005, Latif 2005, Temkin 2006, Classen-Houben 2009, Heussner 2016]

Thermal stability:
- 4 °C; Homo sapiens [Lakshim 1993]

Storage:
- -20°C, 0.01 M sodium phosphate, pH 7.4, 0.25 M sucrose, 6 weeks; Rattus norvegicus [Hundertmark 1993]
- -20°C, cytosol depleted fraction, 10 mM phosphate buffer, 0.25 M sucrose, stable for 2 days; Homo sapiens [Lakshim 1993]

Crystal structure:
- purified recombinant His6-tagged enzyme, hanging drop vapour diffusion method, 25 mg/ml protein in 20 mM Tris-HCl, pH 8.0, 0.2 M NaCl, 0.1& Triton, 5% glycerol, and 2 mM EDTA, mixed with equal volume of well solution containing 1.8 M Li2O4, and 0.1 M HEOES, pH 7.5, at room temperature, derivatization with 1 mM ethylmercuric chloride, soaking of crystals with NADH and corticoserone containing solution, X-ray diffraction structure determination and analysis at 3.0 A resolution; Mus musculus [Zhang 2005]

Cloning:
- expressed in HEK-293 cell; Homo sapiens, Mus musculus [Stanetty 2010, Xu 2009, Zhang 2009, Zhang 2010]
- expression in CHO cells; Rattus norvegicus [Monder 1993]
- expression in CHOP-C4 cells; Homo sapiens [Albiston 1994]
- expression in HEK-293 cell; Homo sapiens [Kratschmar 2011]
- expression in Xenopus oocytes; Oryctolagus cuniculus [Naray-Fejes-Toth 1993]
- expression of FLAG-tagged isozyme 11beta-HSD1 in HEK-293 cells; Rattus norvegicus, Mesocricetus auratus, Homo sapiens [Arampatzis 2005]
- expression of His6-tagged enzyme in Escherichia coli; Mus musculus [Zhang 2005]
- expression of isozyme 11beta-HSD1 in HEK-293 cells; Cavia porcellus [Arampatzis 2005]
- gene 11beta-HSDsf, DNA and amino acid sequence determination and analysis, in vitro expression of the enzyme using the wheat germ cell-free protein synthesis system; Anguilla japonica [Ozaki 2006]
- gene 11HSD1, genotyping, quantitative isozyme expression analysis in brain of different strains; Rattus norvegicus [Ergang 2014]
- gene HSD11B1, variation exists in placental DNA methylation of HSD11B1, the variation is associated with mRNA expression of the gene, real-time PCR expression analysis. No correlation between HSD11B1 CpG1 and expression, and a strong positive correlation between CpG2 and expression. HSD11B1 gene expression is positively correlated with a single CpG site; Homo sapiens [Green 2015]
- gene HSD11B2, DNA and amino acid sequence determination and analysis, microsatellite genotyping; Homo sapiens [Carvajal 2005]
- gene HSD11B2, two-step real-time quantitative RT-PCR isozyme 11beta-HSD2 expression analysis; Homo sapiens [Guan 2013]
- gene HSD11B2, variation exists in placental DNA methylation of HSD11B2, the variation is associated with mRNA expression of the gene, real-time PCR expression analysis. Sex-specific correlation between HSD11B2 methylation levels and expression, with females displaying a much stronger correlation between the two factors with no correlation for males, there is no sex-specific role of methylation in infant birth weight in either time points in pregnancy. HSD11B2 expression is negatively correlated with the mean methylation of four CpG sites within its promoter; Homo sapiens [Green 2015]
- isoform 11beta-HSD2, expression in Sf9 cell; Homo sapiens [Ito-Kobayashi 2008]
- isozyme 11beta-HSD1, expression in HEK-293 cells; Mus musculus, Canis lupus familiaris [Arampatzis 2005]
- overexpressed in HEK-293 cell; Homo sapiens [Xu 2009]
- stable expression of isozymes 11beta-HSD1 and 11beta-HSD2 in CHO cells; Homo sapiens [Xiang 2005]
- the 11beta-HSD2 enzyme is produced in HEK-293 cells; Homo sapiens [Johansson 2008]

Purification:
- recombinant His6-tagged enzyme from Escherichia coli by nickel affinity chromatography and gel filtration; Mus musculus [Zhang 2005]

Application:
- drug development (the enzyme is a target for inhibitor design and development); Homo sapiens [Arampatzis 2005]
- medicine (11beta-HSD1 is a drug target for treatment of insulin resistance, diabetes and cardiovascular disease); Homo sapiens [Chapman 2009]
- medicine (age-related reduced 11beta-HSD2 activity contributes to the rising prevalence of arterial hypertension in elderly); Homo sapiens [Henschkowski 2008]
- medicine (at baseline, mRNA levels are similar in skeletal muscle of diabetic and control sugjects for 11beta-HSD1, 11beta-HSD2, and hexose-6-phosphate dehydrogenase. 11beta-HSD1 activity is reduced in diabetic subjects, while 11beta-HSD2 activity is increased. After application of dexamethasone, 11beta-HSD1 mRNA increases in both groups, whereas 11beta-HSD2 mRNA decreases. 11beta-HSD1 activity increases in diabetic subjects, but not in controls, whereas 11beta-HSD2 activity does not change in either group; mRNA levels are similar in diabetic and control subjects for 11beta-hydroxysteroid dehydrogenase 1 and 11beta-hydroxysteroid dehydrogenase 2. 11beta-Hydroxysteroid dehydrogenase 2-activity is higher in diabetic patients. After treatment with dexamethasone, 11beta-hydroxysteroid dehydrogenase 1-mRNA increases in both groups, whereas 11beta-hydroxysteroid dehydrogenase 2-mRNA decreases. 11beta-Hydroxysteroid dehydrogenase 1-activity increases in diabetic patients, but not in control, whereas 11beta-hydroxysteroid dehydrogenase 2-activity does not change in either group); Homo sapiens [Jang 2007]
- medicine (exposure of fetus to high levels of synthetic glucocorticoid may have long-lasting effects on the hippocampal expression of hypothalamic-pituitary-adrenal-related genes into adulthood); Ovis aries [Sloboda 2008]
- medicine (high-fat fed animals overexpress 11beta-hydroxysteroid dehydrogenase type 2 in subcutaneous but not in retroperitoneal fat. Enzyme mRNA levels strongly correlate in both tissues with different parameters related to obesity, such as body weight, adiposity, and insulin resistance); Rattus norvegicus [Milagro 2007]
- medicine (squirrel monkeys protect the mineralocorticoid receptor from activation by high cortisol levels in the kidney via upregulation of 11beta-HSD2 activity through increased production of the enzyme); Saimiri [Sadosky 2008]
- medicine (treatment of rats with dehydroepiandrosterone induces a shift from isoform 11beta-HSD1 to 11beta-HSD2 expression, increasing conversion from active to inactive glucocorticoids); Rattus norvegicus [Balazs 2008]
- pharmacology (the enzyme is an important therapeutic target for diabetes in humans); Mus musculus [Zhang 2005]

Names used:
- cf. EC 1.1.1.146, 11beta-HSD1; Mus musculus [Hong 2009]
- 11 beta-hydroxysteroid dehydrogenase; Rhinella arenarum [Denari 2005]
- 11 beta-hydroxysteroid dehydrogenase type 2; Homo sapiens [Carvajal 2005]
- 11-beta hydroxysteroid dehydrogenase type 1; Homo sapiens [Green 2015]
- 11-beta hydroxysteroid dehydrogenase type 2; Homo sapiens [Green 2015]
- 11-beta-HSD2; Homo sapiens [Ferrari 1996]
- 11beta hydroxysteroid dehydrogenase type 2; Canis lupus familiaris [Basu 2006]
- 11beta-HSD; Anguilla japonica [Ozaki 2006]
- 11beta-HSD (NAD-specific 11beta-HSD isoform type 2); Ovis aries aries, Homo sapiens [Latif 1997, Albiston 1994]
- 11beta-HSD 2; Sus scrofa [Claus 2005]
- 11beta-HSD type 2; Homo sapiens [Ohshima 2005]
- 11beta-HSD1; Mus musculus, Rattus norvegicus, Canis lupus familiaris, Mesocricetus auratus, Homo sapiens, Cavia porcellus [Arampatzis 2005]
- 11beta-HSD2; Mus musculus, Rattus norvegicus, Felis catus, Homo sapiens, Rhinella arenarum, Ovis aries, Bos taurus [Holmes 2003, Schipper 2004, Waddell 2003, Kossintseva 2006, Denari 2005, Zhang 2005, Olson 2005, Groyer 2006, Ohshima 2005, Arampatzis 2005, Latif 2005, Temkin 2006, Sloboda 2008, Gong 2008a, Johansson 2008, Henschkowski 2008, Hong 2009, Zhao 2010, Mericq 2009, Classen-Houben 2009, Chapman 2009, Gong 2008b, Guan 2013, Heussner 2016]
- 11beta-HSD2 (cf. EC 1.1.1.146, 11beta-HSD1); Homo sapiens [Jang 2007]
- 11beta-HSD2 (oxidase) NAD+; Mus musculus [Hong 2009]
- 11beta-HSD2/HSD11B2; Homo sapiens [Huebner 2021]
- 11beta-hydroxysteroid dehydrogenase 2; Rattus norvegicus, Mus musculus, Ovis aries, Homo sapiens [Zallocchi 2004, Gomez-Sanchez 2003b, Zhang 2005, Sloboda 2008, Gong 2008a, Hong 2009, Zhao 2010, Classen-Houben 2009, Stanetty 2010, Kim 2010, Xu 2009, Zhang 2009]
- 11beta-hydroxysteroid dehydrogenase isoforms 2; Ovis aries [Latif 2005]
- 11beta-hydroxysteroid dehydrogenase type 1; Mus musculus, Rattus norvegicus, Canis lupus familiaris, Mesocricetus auratus, Homo sapiens, Cavia porcellus [Arampatzis 2005, Ergang 2014]
- 11beta-hydroxysteroid dehydrogenase type 2; Homo sapiens, Rattus norvegicus, Mus musculus [Zbankova 2004, Waddell 2003, Burton 2002, Kossintseva 2006, Garbrecht 2006, Groyer 2006, Arampatzis 2005, Johansson 2008, Henschkowski 2008, Mericq 2009, Chen 2009, Chapman 2009, Zhang 2010, Guan 2013, Heussner 2016, Huebner 2021]
- 11beta-hydroxysteroid dehydrogenase type-2; Sus scrofa [Sakumoto 2008]
- 11beta-hydroxysteroid dehydrogenases type 2; Felis catus [Schipper 2004]
- 11beta-OHSD; Cavia porcellus [Zhang 1994]
- 11betaHSD2; Homo sapiens, Rattus norvegicus, Sus scrofa [Zbankova 2004, Gomez-Sanchez 2003b, Carvajal 2005, Sharp 2007, Chen 2009, Sharp 2009]
- 11HSD1; Rattus norvegicus [Ergang 2014]
- 7-alpha-HCD; Mesocricetus auratus [Arampatzis 2005]
- 7-alpha-hydroxycholesterol dehydrogenase; Mesocricetus auratus [Arampatzis 2005]
- corticosteroid 11-beta-dehydrogenase isozyme 1; Mesocricetus auratus, Cavia porcellus [Arampatzis 2005]
- HSD 2; Rattus norvegicus [Zallocchi 2004]
- HSD11B type 1; Homo sapiens [Green 2015]
- HSD11B type 2; Homo sapiens [Green 2015]
- Hsd11B2; Homo sapiens [Guan 2013]
- isozyme 11beta-HSD2; Canis lupus familiaris [Basu 2006]
- NAD(+)-dependent 11beta-dehydrogenase; Sus scrofa [Sharp 2007]
- NAD+-dependent 11beta-hydroxysteroid dehydrogenase 2; Rattus norvegicus [Gomez-Sanchez 2003b]
- type 2 11beta-hydroxysteroid dehydrogenase; Homo sapiens [Temkin 2006]

References:
[Latif 1997] Latif, S.A.; Sheff, M.F.; Ribeiro, C.E.; Morris, D.J. Selective inhibition of sheep kidney 11beta-hydroxysteroid dehydrogenase isoform 2 activity by 5alpha-reduced (but not 5beta) derivates of adrenocorticosteroids (1997), Steroids, 62, 230-237.
[Ferrari 1996] Ferrari, P.; Smith, R.E.; Funder, J.W.; Krozowski, Z.S. Substrate and inhibitor specificity of the clones human 11beta-hydroxysteroid dehydrogenase type 2 isoform (1996), Am. J. Physiol., 270, E900-904.
[Albiston 1994] Albiston, A.L.; Obeyesekere, V.R.; Smith, R.E.; Krozowski, Z.S. Cloning and tissue distribution of the human 11beta-hydroxysteroid dehydrogenase type 2 enzyme (1994), Mol. Cell. Endocrinol., 105, R11-R17.
[Zhang 1994] Zhang, Y.D.; Lorenzo, B.; Reidenberg, M.M. Inhibition of 11beta-hydroxysteroid dehydrogenase obtained from guinea pig kidney by furosemide, naringenin and some other compounds (1994), J. Steroid Biochem. Mol. Biol., 49, 81-85.
[Lakshim 1993] Lakshim, V.; Nath, N.; Muneyyirci-Delale, O. Characterization of 11beta-hydroxysteroid dehydrogenase of human placenta: Evidence for the existence of two species of 11beta-hydroxysteroid dehydrogenases (1993), J. Steroid Biochem. Mol. Biol., 45, 391-397.
[Monder 1993] Monder, C. The forms and functions of 11beta-hydroxysteroid dehydrogenase (1993), J. Steroid Biochem. Mol. Biol., 45, 161-165.
[Naray-Fejes-Toth 1993] Naray-Fejes-Toth, A.; Rusvai, E.; Denault, D.L.; Germain, D.L.St.; Fejes-Toth, G. Expression and characterization of a new species of 11beta-hydroxysteroid dehydrogenase in Xenopus oocytes (1993), Am. J. Physiol., 265, F896-900.
[Hundertmark 1993] Hundertmark, S.; Ragosch, V.; Schein, B.; Buhler, H.; Fromm, M.; Lorenz, U.; Weitzel, H.K. 11-beta-Hydroxysteroid dehydrogenase of rat lung: Enzyme kinetic, oxidase-reductase ration, electrolyte and trace element dependence (1993), Enzyme Protein, 47, 83-91.
[Holmes 2003] Holmes, M.C.; Yau, J.L.W.; Kotelevtsev, Y.; Mullins, J.J.; Seckl, J.R. 11beta-Hydroxysteroid dehydrogenases in the brain: two enzymes two roles (2003), Ann. N. Y. Acad. Sci., 1007, 357-366.
[Schipper 2004] Schipper, L.; Spee, B.; Rothuizen, J.; Woutersen-van Nijnanten, F.; Fink-Gremmels, J. Characterisation of 11beta-hydroxysteroid dehydrogenases in feline kidney and liver (2004), Biochim. Biophys. Acta, 1688, 68-77.
[Zbankova 2004] Zbankova, S.; Bryndova, J.; Kment, M.; Pacha, J. Expression of 11beta-hydroxysteroid dehydrogenase types 1 and 2 in colorectal cancer (2004), Cancer Lett., 210, 95-100.
[Waddell 2003] Waddell, B.J.; Hisheh, S.; Krozowski, Z.S.; Burton, P.J. Localization of 11beta-hydroxysteroid dehydrogenase types 1 and 2 in the male reproductive tract (2003), Endocrinology, 144, 3101-3106.
[Zallocchi 2004] Zallocchi, M.L.; Matkovic, L.; Calvo, J.C.; Damasco, M.C. Adrenal gland involvement in the regulation of renal 11beta-hydroxysteroid dehydrogenase 2 (2004), J. Cell. Biochem., 92, 591-602.
[Burton 2002] Burton, P.J.; Waddell, B.J. Myometrial expression of 11beta-hydroxysteroid dehydrogenase type 2 in rat pregnancy (2002), J. Endocrinol., 172, 519-526.
[Gomez-Sanchez 2003b] Gomez-Sanchez, E.P.; Venkataseshu, G.; Chen, Y.J.; Liu, Y.; Zhou, M.Y.; Toroslu, C.; Romero, D.G.; Hughson, M.D.; de Rodriguez, A.; Gomez-Sanchez, C.E. Regulation of 11beta-hydroxysteroid dehydrogenase enzymes in the rat kidney by estradiol (2003), Am. J. Physiol. Endocrinol. Metab., 285, E272-E279.
[Kossintseva 2006] Kossintseva, I.; Wong, S.; Johnstone, E.; Guilbert, L.; Olson, D.M.; Mitchell, B.F. Proinflammatory cytokines inhibit human placental 11beta-hydroxysteroid dehydrogenase type 2 activity through Ca2+ and cAMP pathways (2006), Am. J. Physiol. Endocrinol. Metab., 290, E282-E288.
[Garbrecht 2006] Garbrecht, M.R.; Schmidt, T.J.; Krozowski, Z.S.; Snyder, J.M. 11beta-Hydroxysteroid dehydrogenase type 2 and the regulation of surfactant protein A by dexamethasone metabolites (2006), Am. J. Physiol. Endocrinol. Metab., 290, E653-E660.
[Denari 2005] Denari, D.; Ceballos, N.R. Seasonal changes in the activity of 11 beta-hydroxysteroid dehydrogenase in toad testes (2005), Ann. N. Y. Acad. Sci., 1040, 297-300.
[Zhang 2005] Zhang, J.; Osslund, T.D.; Plant, M.H.; Clogston, C.L.; Nybo, R.E.; Xiong, F.; Delaney, J.M.; Jordan, S.R. Crystal structure of murine 11 beta-hydroxysteroid dehydrogenase 1: an important therapeutic target for diabetes (2005), Biochemistry, 44, 6948-6957.
[Xiang 2005] Xiang, J.; Ipek, M.; Suri, V.; Massefski, W.; Pan, N.; Ge, Y.; Tam, M.; Xing, Y.; Tobin, J.F.; Xu, X.; Tam, S. Synthesis and biological evaluation of sulfonamidooxazoles and beta-keto sulfones: selective inhibitors of 11beta-hydroxysteroid dehydrogenase type I (2005), Bioorg. Med. Chem. Lett., 15, 2865-2869.
[Olson 2005] Olson, S.; Aster, S.D.; Brown, K.; Carbin, L.; Graham, D.W.; Hermanowski-Vosatka, A.; LeGrand, C.B.; Mundt, S.S.; Robbins, M.A.; Schaeffer, J.M.; Slossberg, L.H.; Szymonifka, M.J.; Thieringer, R.; Wright, S.D.; Balkovec, J.M. Adamantyl triazoles as selective inhibitors of 11beta-hydroxysteroid dehydrogenase type 1 (2005), Bioorg. Med. Chem. Lett., 15, 4359-4362.
[Basu 2006] Basu, R.; Edgerton, D.S.; Singh, R.J.; Cherrington, A.; Rizza, R.A. Splanchnic cortisol production in dogs occurs primarily in the liver: evidence for substantial hepatic specific 11beta hydroxysteroid dehydrogenase type 1 activity (2006), Diabetes, 55, 3013-3019.
[Groyer 2006] Groyer, G.; Eychenne, B.; Girard, C.; Rajkowski, K.; Schumacher, M.; Cadepond, F. Expression and functional state of the corticosteroid receptors and 11 beta-hydroxysteroid dehydrogenase type 2 in Schwann cells (2006), Endocrinology, 147, 4339-4350.
[Ozaki 2006] Ozaki, Y.; Higuchi, M.; Miura, C.; Yamaguchi, S.; Tozawa, Y.; Miura, T. Roles of 11beta-hydroxysteroid dehydrogenase in fish spermatogenesis (2006), Endocrinology, 147, 5139-5146.
[Ohshima 2005] Ohshima, M.; Ohno, S.; Nakajin, S. Inhibitory effects of some possible endocrine-disrupting chemicals on the isozymes of human 11beta-hydroxysteroid dehydrogenase and expression of their mRNA in gonads and adrenal glands (2005), Environ. Sci., 12, 219-230.
[Claus 2005] Claus, R.; Wagner, A.; Lambert, T. Characterization of 11beta-hydroxysteroid dehydrogenase activity in testicular tissue of control and GnRH-immunized boars as a possible regulator of spermatogenesis (2005), Exp. Clin. Endocrinol. Diabetes, 113, 262-267.
[Carvajal 2005] Carvajal, C.A.; Romero, D.G.; Mosso, L.M.; Gonzalez, A.A.; Campino, C.; Montero, J.; Fardella, C.E. Biochemical and genetic characterization of 11 beta-hydroxysteroid dehydrogenase type 2 in low-renin essential hypertensives (2005), J. Hypertens., 23, 71-77.
[Arampatzis 2005] Arampatzis, S.; Kadereit, B.; Schuster, D.; Balazs, Z.; Schweizer, R.A.; Frey, F.J.; Langer, T.; Odermatt, A. Comparative enzymology of 11beta-hydroxysteroid dehydrogenase type 1 from six species (2005), J. Mol. Endocrinol., 35, 89-101.
[Latif 2005] Latif, S.A.; Pardo, H.A.; Hardy, M.P.; Morris, D.J. Endogenous selective inhibitors of 11beta-hydroxysteroid dehydrogenase isoforms 1 and 2 of adrenal origin (2005), Mol. Cell. Endocrinol., 243, 43-50.
[Temkin 2006] Temkin, S.; Nacharaju, V.L.; Hellman, M.; Lee, Y.C.; Abulafia, O. Type 2 11beta-hydroxysteroid dehydrogenase activity in human ovarian cancer (2006), Steroids, 7, 1019-1023.
[Sadosky 2008] Sadosky, P.W.; Scammell, J.G. Increased production of 11beta-hydroxysteroid dehydrogenase type 2 in the kidney microsomes of squirrel monkeys (Saimiri spp.) (2008), Comp. Med., 58, 180-187.
[Balazs 2008] Balazs, Z.; Schweizer, R.A.; Frey, F.J.; Rohner-Jeanrenaud, F.; Odermatt, A. DHEA induces 11 -HSD2 by acting on CCAAT/enhancer-binding proteins (2008), J. Am. Soc. Nephrol., 19, 92-101.
[Ito-Kobayashi 2008] Ito-Kobayashi, M.; Aoyagi, A.; Tanaka, I.; Muramatsu, Y.; Umetani, M.; Takatsu, T. Sterenin A, B, C and D, novel 11beta-hydroxysteroid dehydrogenase type 1 inhibitors from Stereum sp. SANK 21205 (2008), J. Antibiot., 61, 128-135.
[Jang 2007] Jang, C.; Obeyesekere, V.R.; Dilley, R.J.; Krozowski, Z.; Inder, W.J.; Alford, F.P. Altered activity of 11beta-hydroxysteroid dehydrogenase types 1 and 2 in skeletal muscle confers metabolic protection in subjects with type 2 diabetes (2007), J. Clin. Endocrinol. Metab., 92, 3314-3320.
[Sloboda 2008] Sloboda, D.M.; Moss, T.J.; Li, S.; Matthews, S.G.; Challis, J.R.; Newnham, J.P. Expression of glucocorticoid receptor, mineralocorticoid receptor, and 11beta-hydroxysteroid dehydrogenase 1 and 2 in the fetal and postnatal ovine hippocampus: ontogeny and effects of prenatal glucocorticoid exposure (2008), J. Endocrinol., 197, 213-220.
[Gong 2008a] Gong, R.; Morris, D.J.; Brem, A.S. Human renal 11beta-hydroxysteroid dehydrogenase 1 functions and co-localizes with COX-2 (2008), Life Sci., 82, 631-637.
[Johansson 2008] Johansson, L.; Fotsch, C.; Bartberger, M.D.; Castro, V.M.; Chen, M.; Emery, M.; Gustafsson, S.; Hale, C.; Hickman, D.; Homan, E.; Jordan, S.R.; Komorowski, R.; Li, A.; McRae, K.; Moniz, G.; Matsumoto, G.; Orihuela, C.; Palm, G.; Veniant, M.; Wang, M.; Williams, M.; Zhang, J. 2-amino-1,3-thiazol-4(5H)-ones as potent and selective 11beta-hydroxysteroid dehydrogenase type 1 inhibitors: enzyme-ligand co-crystal structure and demonstration of pharmacodynamic effects in C57Bl/6 mice (2008), J. Med. Chem., 51, 2933-2943.
[Milagro 2007] Milagro, F.I.; Campion, J.; Martinez, J.A. 11-Beta hydroxysteroid dehydrogenase type 2 expression in white adipose tissue is strongly correlated with adiposity (2007), J. Steroid Biochem. Mol. Biol., 104, 81-84.
[Sakumoto 2008] Sakumoto, R.; Ito, S.; Okuda, K. Changes in expression of 11beta-hydroxysteroid dehydrogenase type-1, type-2 and glucocorticoid receptor mRNAs in porcine corpus luteum during the estrous cycle (2008), Mol. Reprod. Dev., 75, 925-930.
[Sharp 2007] Sharp, V.; Thurston, L.M.; Fowkes, R.C.; Michael, A.E. 11Beta-hydroxysteroid dehydrogenase enzymes in the testis and male reproductive tract of the boar (Sus scrofa domestica) indicate local roles for glucocorticoids in male reproductive physiology (2007), Reproduction, 134, 473-482.
[Klusonova 2008] Klusonova, P.; Kucka, M.; Miksik, I.; Bryndova, J.; Pacha, J. Chicken 11beta-hydroxysteroid dehydrogenase type 2: partial cloning and tissue distribution (2008), Steroids, 73, 348-355.
[Henschkowski 2008] Henschkowski, J.; Stuck, A.E.; Frey, B.M.; Gillmann, G.; Dick, B.; Frey, F.J.; Mohaupt, M.G. Age-dependent decrease in 11beta-hydroxysteroid dehydrogenase type 2 (11beta-HSD2) activity in hypertensive patients (2008), Am. J. Hypertens., 21, 644-649.
[Hong 2009] Hong, D.; Li, X.W.; Lian, Q.Q.; Lamba, P.; Bernard, D.J.; Hardy, D.O.; Chen, H.X.; Ge, R.S. Mono-(2-ethylhexyl) phthalate (MEHP) regulates glucocorticoid metabolism through 11beta-hydroxysteroid dehydrogenase 2 in murine gonadotrope cells (2009), Biochem. Biophys. Res. Commun., 389, 305-309.
[Zhao 2010] Zhao, B.; Chu, Y.; Huang, Y.; Hardy, D.O.; Lin, S.; Ge, R.S. Structure-dependent inhibition of human and rat 11beta-hydroxysteroid dehydrogenase 2 activities by phthalates (2010), Chem. Biol. Interact., 183, 79-84.
[Mericq 2009] Mericq, V.; Medina, P.; Kakarieka, E.; Marquez, L.; Johnson, M.C.; Iniguez, G. Differences in expression and activity of 11beta-hydroxysteroid dehydrogenase type 1 and 2 in human placentas of term pregnancies according to birth weight and gender (2009), Eur. J. Endocrinol., 161, 419-425.
[Chen 2009] Chen, B.B.; Lin, H.; Hu, G.X.; Su, Y.; Zhou, H.Y.; Lian, Q.Q.; Cai, H.; Hardy, D.O.; Gu, D.Y.; Ge, R.S. The (+)- and (-)-gossypols potently inhibit human and rat 11beta-hydroxysteroid dehydrogenase type 2 (2009), J. Steroid Biochem. Mol. Biol., 113, 177-181.
[Classen-Houben 2009] Classen-Houben, D.; Schuster, D.; Da Cunha, T.; Odermatt, A.; Wolber, G.; Jordis, U.; Kueenburg, B. Selective inhibition of 11beta-hydroxysteroid dehydrogenase 1 by 18alpha-glycyrrhetinic acid but not 18beta-glycyrrhetinic acid (2009), J. Steroid Biochem. Mol. Biol., 113, 248-252.
[Sharp 2009] Sharp, V.; Thurston, L.M.; Fowkes, R.C.; Michael, A.E. Expression and activities of 11betaHSD enzymes in the testes and reproductive tracts of sexually immature male pigs (2009), J. Steroid Biochem. Mol. Biol., 115, 98-106.
[Chapman 2009] Chapman, K.E.; Coutinho, A.E.; Gray, M.; Gilmour, J.S.; Savill, J.S.; Seckl, J.R. The role and regulation of 11beta-hydroxysteroid dehydrogenase type 1 in the inflammatory response (2009), Mol. Cell. Endocrinol., 301, 123-131.
[Gong 2008b] Gong, R.; Morris, D.J.; Brem, A.S. Variable expression of 11beta Hydroxysteroid dehydrogenase (11beta-HSD) isoforms in vascular endothelial cells (2008), Steroids, 73, 1187-1196.
[Stanetty 2010] Stanetty, C.; Czollner, L.; Koller, I.; Shah, P.; Gaware, R.; Cunha, T.D.; Odermatt, A.; Jordis, U.; Kosma, P.; Classen-Houben, D. Synthesis of novel 3-amino and 29-hydroxamic acid derivatives of glycyrrhetinic acid as selective 11beta-hydroxysteroid dehydrogenase 2 inhibitors (2010), Bioorg. Med. Chem., 18, 7522-7541.
[Kim 2010] Kim, C.H.; Cho, Y.S. Selection and optimization of MCF-7 cell line for screening selective inhibitors of 11beta-hydroxysteroid dehydrogenase 2 (2010), Cell Biochem. Funct., 28, 440-447.
[Xu 2009] Xu, D.; Sheng, Y.; Zhou, Z.Y.; Liu, R.; Leng, Y.; Liu, J.K. Sesquiterpenes from cultures of the basidiomycete Clitocybe conglobata and their 11 beta-hydroxysteroid dehydrogenase inhibitory activity (2009), Chem. Pharm. Bull., 57, 433-435.
[Zhang 2009] Zhang, L.; Shen, Y.; Zhu, H.J.; Wang, F.; Leng, Y.; Liu, J.K. Pentanol derivatives from basidiomycete Catathelasma imperiale and their 11beta-hydroxysteroid dehydrogenases inhibitory activity (2009), J. Antibiot., 62, 239-242.
[Zhang 2010] Zhang, L.; Shen, Y.; Wang, F.; Leng, Y.; Liu, J.K. Rare merosesquiterpenoids from basidiomycete Craterellus odoratus and their inhibition of 11beta-hydroxysteroid dehydrogenases (2010), Phytochemistry, 71, 100-103.
[Kratschmar 2011] Kratschmar, D.V.; Vuorinen, A.; Da Cunha, T.; Wolber, G.; Classen-Houben, D.; Doblhoff, O.; Schuster, D.; Odermatt, A. Characterization of activity and binding mode of glycyrrhetinic acid derivatives inhibiting 11beta-hydroxysteroid dehydrogenase type 2 (2011), J. Steroid Biochem. Mol. Biol., 125, 129-142.
[Guan 2013] Guan, H.; Sun, K.; Yang, K. The ERK1/2 signaling pathway regulates 11beta-hydroxysteroid dehydrogenase type 2 expression in human trophoblast cells through a transcriptional mechanism (2013), Biol. Reprod., 89, 92 .
[Green 2015] Green, B.B.; Armstrong, D.A.; Lesseur, C.; Paquette, A.G.; Guerin, D.J.; Kwan, L.E.; Marsit, C.J. The role of placental 11-beta hydroxysteroid dehydrogenase type 1 and type 2 methylation on gene expression and infant birth weight (2015), Biol. Reprod., 92, 149 .
[Ergang 2014] Ergang, P.; Kuzelova, A.; Sotak, M.; Klusonova, P.; Makal, J.; Pacha, J. Distinct effect of stress on 11beta-hydroxysteroid dehydrogenase type 1 and corticosteroid receptors in dorsal and ventral hippocampus (2014), Physiol. Res., 63, 255-261 .
[Heussner 2016] Heussner, K.; Ruebner, M.; Huebner, H.; Rascher, W.; Menendez-Castro, C.; Hartner, A.; Fahlbusch, F.B.; Rauh, M. Species differences of 11beta-hydroxysteroid dehydrogenase type 2 function in human and rat term placenta determined via LC-MS/MS (2016), Placenta, 37, 79-84 .
[Huebner 2021] Huebner, H.; Heussner, K.; Ruebner, M.; Schmid, M.; Nadal, J.; Woelfle, J.; Hartner, A.; Menendez-Castro, C.; Rauh, M.; Beckmann, M.W.; Kehl, S.; Fahlbusch, F.B. Influence of labor on direct and indirect determinants of placental 11beta-hydroxysteroid dehydrogenase activity (2021), Arch. Gynecol. Obstet., 303, 401-408 .